EC 3.4.22.27: cathepsin S (BRENDA) (part 6 of 19)
Reaction: similar to cathepsin L, but with much less activity on Z-Phe-Arg-/-NHMec, and additional information activity on the Z-Val-Val-Arg-/- compound

Inhibitors (-) (continued):
- 2-cyano-N-methyl-4-[2-(1-methylpiperidin-4-yl)ethoxy]-6-[(spiro[3.5]non-7-ylmethyl)amino]pyrimidine-5-carboxamide (brain-penetrating cathepsin S inhibitors); Homo sapiens [Irie 2008c]
- 2-cyano-N-methyl-4-[[1-(1-methylethyl)piperidin-4-yl]methoxy]-6-[(spiro[3.5]non-7-ylmethyl)amino]pyrimidine-5-carboxamide (brain-penetrating cathepsin S inhibitors); Homo sapiens [Irie 2008c]
- 2-hydroxy-1-(1-[2-hydroxy-3-[4-(2-methoxyphenyl)piperidin-1-yl]propyl]-3-[3-[[2-(morpholin-4-yl)-2-oxoethyl]sulfanyl]-4-(trifluoromethyl)phenyl]-1,4,6,7-tetrahydro-5H-pyrazolo[4,3-c]pyridin-5-yl)ethanone; Homo sapiens [Wiener 2010b]
- 2-hydroxy-1-(1-[2-hydroxy-3-[4-(pyridin-2-yl)piperidin-1-yl]propyl]-3-[3-[[2-(morpholin-4-yl)-2-oxoethyl]sulfanyl]-4-(trifluoromethyl)phenyl]-1,4,6,7-tetrahydro-5H-pyrazolo[4,3-c]pyridin-5-yl)ethanone; Homo sapiens [Wiener 2010b]
- 2-hydroxy-N'-[1H-indol-3-yl(oxo)acetyl]-2,2-diphenylacetohydrazide; Homo sapiens [Markt 2008]
- 2-{[3-(4-chloro-5-hydroxy-2-methoxyphenyl)-4-oxo-3,4-dihydroquinazolin-2-yl]sulfanyl}-N-[(1S)-1-cyano-1,2-dimethylpropyl]acetamide; Homo sapiens [Markt 2008]
- 3'-[1-[[(cyanomethy)amino]carbonyl]-3-methylbutyl]-1,1'biphenyl-4-carboxamide (IC50: 1373 nM); Homo sapiens [Robichaud 2003]
- 3-(2-chloro-5-[5-(methylsulfonyl)-1-[3-(morpholin-4-yl)propyl]-4,5,6,7-tetrahydro-1H-pyrazolo[4,3-c]pyridin-3-yl]phenyl)prop-2-yn-1-ol; Homo sapiens [Ameriks 2009a]
- 3-(4-chloro-3-[[2-(trifluoromethyl)phenyl]ethynyl]phenyl)-5-(methylsulfonyl)-1-[3-(morpholin-4-yl)propyl]-4,5,6,7-tetrahydro-1H-pyrazolo[4,3-c]pyridine; Homo sapiens [Ameriks 2009a]
- 3-(4-chloro-3-[[3-(trifluoromethyl)phenyl]ethynyl]phenyl)-5-(methylsulfonyl)-1-[3-(morpholin-4-yl)propyl]-4,5,6,7-tetrahydro-1H-pyrazolo[4,3-c]pyridine; Homo sapiens [Ameriks 2009a]
- 3-(4-chloro-3-[[4-(trifluoromethyl)phenyl]ethynyl]phenyl)-5-(methylsulfonyl)-1-[3-(morpholin-4-yl)propyl]-4,5,6,7-tetrahydro-1H-pyrazolo[4,3-c]pyridine; Homo sapiens [Ameriks 2009a]
- 3-(4-chloro-3-ethynylphenyl)-5-(methylsulfonyl)-1-[3-(morpholin-4-yl)propyl]-4,5,6,7-tetrahydro-1H-pyrazolo[4,3-c]pyridine; Homo sapiens [Ameriks 2009a]
- 3-[1-(2-hydroxy-3-[5-(methylsulfonyl)-3-[4-(trifluoromethyl)phenyl]-4,5,6,7-tetrahydro-1H-pyrazolo[4,3-c]pyridin-1-yl]propyl)piperidin-4-yl]-1,5-dimethyl-1,3-dihydro-2H-benzimidazol-2-one (IC50: 30 nM); Homo sapiens [Gustin 2005]
- 3-[3-(benzylsulfanyl)-4-chlorophenyl]-5-(methylsulfonyl)-1-[3-(morpholin-4-yl)propyl]-4,5,6,7-tetrahydro-1H-pyrazolo[4,3-c]pyridine; Homo sapiens [Lee-Dutra 2010]
- 3-[3-[[2-(4-fluoropiperidin-1-yl)ethyl]sulfanyl]-4-(trifluoromethyl)phenyl]-1-[(2S)-2-hydroxy-3-(piperidin-1-yl)propyl]-1,4,6,7-tetrahydro-5H-pyrazolo[4,3-c]pyridine-5-carboxamide; Homo sapiens [Wiener 2010a]
- 3-[4-chloro-3-(4-methylpent-1-yn-1-yl)phenyl]-5-(methylsulfonyl)-1-[3-(morpholin-4-yl)propyl]-4,5,6,7-tetrahydro-1H-pyrazolo[4,3-c]pyridine; Homo sapiens [Ameriks 2009a]
- 3-[4-chloro-3-(cyclohexylethynyl)phenyl]-5-(methylsulfonyl)-1-[3-(morpholin-4-yl)propyl]-4,5,6,7-tetrahydro-1H-pyrazolo[4,3-c]pyridine; Homo sapiens [Ameriks 2009a]
- 3-[4-chloro-3-(hept-1-yn-1-yl)phenyl]-5-(methylsulfonyl)-1-[3-(morpholin-4-yl)propyl]-4,5,6,7-tetrahydro-1H-pyrazolo[4,3-c]pyridine; Homo sapiens [Ameriks 2009a]
- 3-[4-chloro-3-(phenylethynyl)phenyl]-5-(methylsulfonyl)-1-[3-(morpholin-4-yl)propyl]-4,5,6,7-tetrahydro-1H-pyrazolo[4,3-c]pyridine; Homo sapiens [Ameriks 2009a]
- 3-[4-chloro-3-(propylsulfanyl)phenyl]-5-(methylsulfonyl)-1-[3-(morpholin-4-yl)propyl]-4,5,6,7-tetrahydro-1H-pyrazolo[4,3-c]pyridine; Homo sapiens [Lee-Dutra 2010]
- 3-[4-chloro-3-(thiophen-2-ylethynyl)phenyl]-5-(methylsulfonyl)-1-[3-(morpholin-4-yl)propyl]-4,5,6,7-tetrahydro-1H-pyrazolo[4,3-c]pyridine; Homo sapiens [Ameriks 2009a]
- 3-[4-chloro-3-(thiophen-3-ylethynyl)phenyl]-5-(methylsulfonyl)-1-[3-(morpholin-4-yl)propyl]-4,5,6,7-tetrahydro-1H-pyrazolo[4,3-c]pyridine; Homo sapiens [Ameriks 2009a]
- 3-[4-chloro-3-[(2-chlorophenyl)ethynyl]phenyl]-5-(methylsulfonyl)-1-[3-(morpholin-4-yl)propyl]-4,5,6,7-tetrahydro-1H-pyrazolo[4,3-c]pyridine; Homo sapiens [Ameriks 2009a]
- 3-[4-chloro-3-[(2-methoxyphenyl)ethynyl]phenyl]-5-(methylsulfonyl)-1-[3-(morpholin-4-yl)propyl]-4,5,6,7-tetrahydro-1H-pyrazolo[4,3-c]pyridine; Homo sapiens [Ameriks 2009a]
- 3-[4-chloro-3-[(2-methylphenyl)ethynyl]phenyl]-5-(methylsulfonyl)-1-[3-(morpholin-4-yl)propyl]-4,5,6,7-tetrahydro-1H-pyrazolo[4,3-c]pyridine; Homo sapiens [Ameriks 2009a]
- 3-[4-chloro-3-[(2-phenoxyethyl)sulfanyl]phenyl]-5-(methylsulfonyl)-1-[3-(morpholin-4-yl)propyl]-4,5,6,7-tetrahydro-1H-pyrazolo[4,3-c]pyridine; Homo sapiens [Lee-Dutra 2010]
- 3-[4-chloro-3-[(2-phenylethyl)sulfanyl]phenyl]-5-(methylsulfonyl)-1-[3-(morpholin-4-yl)propyl]-4,5,6,7-tetrahydro-1H-pyrazolo[4,3-c]pyridine; Homo sapiens [Lee-Dutra 2010]
- 3-[4-chloro-3-[(3,4-dichlorophenyl)ethynyl]phenyl]-5-(methylsulfonyl)-1-[3-(morpholin-4-yl)propyl]-4,5,6,7-tetrahydro-1H-pyrazolo[4,3-c]pyridine; Homo sapiens [Ameriks 2009a]
- 3-[4-chloro-3-[(3-chlorophenyl)ethynyl]phenyl]-5-(methylsulfonyl)-1-[3-(morpholin-4-yl)propyl]-4,5,6,7-tetrahydro-1H-pyrazolo[4,3-c]pyridine; Homo sapiens [Ameriks 2009a]
- 3-[4-chloro-3-[(4-chlorophenyl)ethynyl]phenyl]-5-(methylsulfonyl)-1-[3-(morpholin-4-yl)propyl]-4,5,6,7-tetrahydro-1H-pyrazolo[4,3-c]pyridine; Homo sapiens, Mus musculus [Ameriks 2009a]
- 3-[4-chloro-3-[(4-methoxyphenyl)ethynyl]phenyl]-5-(methylsulfonyl)-1-[3-(morpholin-4-yl)propyl]-4,5,6,7-tetrahydro-1H-pyrazolo[4,3-c]pyridine; Homo sapiens [Ameriks 2009a]
- 3-[4-chloro-3-[(4-methylphenyl)ethynyl]phenyl]-5-(methylsulfonyl)-1-[3-(morpholin-4-yl)propyl]-4,5,6,7-tetrahydro-1H-pyrazolo[4,3-c]pyridine; Homo sapiens [Ameriks 2009a]
- 3-[[(2S)-2-[([3-acetyl-4-[(methylsulfonyl)amino]phenyl]carbonyl)amino]-3-(1-methylcyclopentyl)propanoyl]amino]-1,4-anhydro-3,5,6-trideoxy-L-glycero-hex-2-ulose; Homo sapiens [Ayesa 2009]
- 3-[[(2S)-2-[[(4-[[(4-aminophenyl)sulfonyl]amino]phenyl)carbonyl]amino]-3-(1-methylcyclopentyl)propanoyl]amino]-1,4-anhydro-3,5,6-trideoxy-L-glycero-hex-2-ulose; Homo sapiens [Ayesa 2009]
- 3-[[2-cyano-7-(2-cyclohexylethyl)-7H-pyrrolo[2,3-d]pyrimidine-6-yl]methoxy]benzamide (pyrrolopyrimidine inhibitor by modification of the P3 moieties); Homo sapiens [Irie 2008a]
- 3-chloro-N-[2-[(4-methoxyphenyl)amino]ethyl]-Na-[(3-methylphenyl)carbonyl]-L-phenylalaninamide (IC50: 33 nM); Homo sapiens [Liu 2005]
- 3-cyclohexyl-N-[2-[(4-methoxyphenyl)amino]ethyl]-N2-([5-[3-(trifluoromethyl)phenyl]furan-2-yl]acetyl)-L-alaninamide (IC50: 3.3 nM); Homo sapiens [Liu 2005]
- 3-cyclohexyl-N-[2-[(4-methoxyphenyl)amino]ethyl]-N2-(naphthalen-2-ylacetyl)-L-alaninamide (IC50: 5.0 nM); Homo sapiens [Liu 2005]
- 3-cyclohexyl-N-[2-[(4-methoxyphenyl)amino]ethyl]-N2-[(3-phenoxyphenyl)acetyl]-L-alaninamide (IC50: 8.0 nM); Homo sapiens [Liu 2005]
- 3-cyclohexyl-N-[2-[(4-methoxyphenyl)amino]ethyl]-N2-[(4-morpholin-4-ylphenyl)acetyl]-L-alaninamide (IC50: 4.0 nM); Homo sapiens [Liu 2005]
- 3-cyclohexyl-N-[2-[(4-methoxyphenyl)amino]ethyl]-N2-[(4-phenoxyphenyl)acetyl]-L-alaninamide (IC50: 17 nM); Homo sapiens [Liu 2005]
- 3-cyclohexyl-N-[2-[(4-methoxyphenyl)amino]ethyl]-N2-[(5-methyl-1-phenyl-1H-pyrazol-4-yl)acetyl]-L-alaninamide (IC50: 34 nM); Homo sapiens [Liu 2005]
- 3-cyclohexyl-N-[2-[(4-methoxyphenyl)amino]ethyl]-N2-[[4-(1H-1,2,4-triazol-1-yl)phenyl]acetyl]-L-alaninamide (IC50: 26 nM); Homo sapiens [Liu 2005]
- 3-cyclohexyl-N2-(5-fluoro-1,3-benzoxazol-2-yl)-N-[2-[(4-fluorophenyl)amino]ethyl]-L-alaninamide (IC50: 197 nM); Homo sapiens [Tully 2006a]
- 3-cyclohexyl-N2-(6-fluoro-1,3-benzoxazol-2-yl)-N-[2-[(4-fluorophenyl)amino]ethyl]-L-alaninamide (IC50: 43 nM); Homo sapiens [Tully 2006a]
- 3-cyclohexyl-N2-([4-[(4,6-dimethylpyrimidin-2-yl)amino]phenyl]acetyl)-N-[2-[(4-methoxyphenyl)amino]ethyl]-L-alaninamide (IC50: 2.0 nM); Homo sapiens [Liu 2005]
- 4-(3-acetylphenyl)-6-propylpyrimidine-2-carbonitrile; Homo sapiens [Cai 2010b]
- 4-(3-bromophenyl)-6-propylpyrimidine-2-carbonitrile; Homo sapiens [Cai 2010b]
- 4-(3-chlorophenyl)-6-propylpyrimidine-2-carbonitrile; Homo sapiens [Cai 2010b]
- 4-(3-cyclobutylphenyl)-6-propylpyrimidine-2-carbonitrile; Homo sapiens [Cai 2010b]
- 4-(3-cyclopentylphenyl)-6-propylpyrimidine-2-carbonitrile; Homo sapiens [Cai 2010b]
- 4-(3-cyclopropylphenyl)-6-propylpyrimidine-2-carbonitrile; Homo sapiens [Cai 2010b]
- 4-(3-ethylphenyl)-6-propylpyrimidine-2-carbonitrile; Homo sapiens [Cai 2010b]
- 4-(3-methylphenyl)-6-propylpyrimidine-2-carbonitrile; Homo sapiens [Cai 2010b]
- 4-(3-tert-butylphenyl)-6-propylpyrimidine-2-carbonitrile; Homo sapiens [Cai 2010b]
- 4-(acetylamino)-N-[2-[(4-methoxyphenyl)amino]ethyl]-Na-[(3-methylphenyl)carbonyl]-L-phenylalaninamide (IC50: 123 nM); Homo sapiens [Liu 2005]
- 4-(dimethylamino)-N-[2-([5-[1-[2-hydroxy-3-[4-(2-oxopyrrolidin-1-yl)piperidin-1-yl]propyl]-5-(methylsulfonyl)-4,5,6,7-tetrahydro-1H-pyrazolo[4,3-c]pyridin-3-yl]-2-(trifluoromethyl)phenyl]sulfanyl)ethyl]benzamide; Homo sapiens [Lee-Dutra 2010]
- 4-[(1-acetylpiperidin-4-yl)methoxy]-2-cyano-N-methyl-6-[(spiro[3.5]non-7-ylmethyl)amino]pyrimidine-5-carboxamide (brain-penetrating cathepsin S inhibitors); Homo sapiens [Irie 2008c]
- 4-[(2-chloro-5-[5-(methylsulfonyl)-1-[3-(morpholin-4-yl)propyl]-4,5,6,7-tetrahydro-1H-pyrazolo[4,3-c]pyridin-3-yl]phenyl)ethynyl]aniline; Homo sapiens [Ameriks 2009a]
- 4-[(2-chloro-5-[5-(methylsulfonyl)-1-[3-(morpholin-4-yl)propyl]-4,5,6,7-tetrahydro-1H-pyrazolo[4,3-c]pyridin-3-yl]phenyl)ethynyl]benzoic acid; Homo sapiens [Ameriks 2009a]
- 4-[(4-[(E)-[(cyanoacetyl)hydrazono]methyl]phenoxy)methyl]benzoic acid; Homo sapiens [Markt 2008]
- 4-[1-(2-hydroxy-3-[3-[4-(trifluoromethyl)phenyl]-4,5,6,7-tetrahydro-1H-pyrazolo[4,3-c]pyridin-1-yl]propyl)piperidin-4-yl]-2H-1,4-benzoxazin-3(4H)-one; Homo sapiens [Grice 2006]
- 4-[1-(2-hydroxy-3-[5-(methylsulfonyl)-3-[3-[[2-(morpholin-4-yl)-2-oxoethyl]sulfanyl]-4-(trifluoromethyl)phenyl]-4,5,6,7-tetrahydro-1H-pyrazolo[4,3-c]pyridin-1-yl]propyl)piperidin-4-yl]-2H-1,4-benzoxazin-3(4H)-one; Homo sapiens [Wiener 2010b]
- 4-[1-(3-[3-[4-(trifluoromethyl)phenyl]-4,5,6,7-tetrahydro-1H-pyrazolo[4,3-c]pyridin-1-yl]propyl)piperidin-4-yl]-2H-1,4-benzoxazin-3(4H)-one; Homo sapiens [Grice 2006]
- 4-[1-(3-[5-(methylsulfonyl)-3-[3-[[2-(piperidin-1-yl)ethyl]sulfanyl]-4-(trifluoromethyl)phenyl]-4,5,6,7-tetrahydro-1H-pyrazolo[4,3-c]pyridin-1-yl]propyl)piperidin-4-yl]-2H-1,4-benzoxazin-3(4H)-one; Homo sapiens [Lee-Dutra 2010]
- 4-[1-(3-[5-acetyl-3-[4-(trifluoromethyl)phenyl]-4,5,6,7-tetrahydro-1H-pyrazolo[4,3-c]pyridin-1-yl]-2-hydroxypropyl)piperidin-4-yl]-2H-1,4-benzoxazin-3(4H)-one; Homo sapiens [Grice 2006]
- 4-[1-(3-[5-acetyl-3-[4-(trifluoromethyl)phenyl]-4,5,6,7-tetrahydro-1H-pyrazolo[4,3-c]pyridin-1-yl]propyl)piperidin-4-yl]-2H-1,4-benzoxazin-3(4H)-one; Homo sapiens [Grice 2006]
- 4-[1-(3-[5-tert-butoxy-3-[4-(trifluoromethyl)phenyl]-4,5,6,7-tetrahydro-1H-pyrazolo[4,3-c]pyridin-1-yl]-2-hydroxypropyl)piperidin-4-yl]-2H-1,4-benzoxazin-3(4H)-one; Homo sapiens [Grice 2006]
- 4-[1-(3-[5-tert-butoxy-3-[4-(trifluoromethyl)phenyl]-4,5,6,7-tetrahydro-1H-pyrazolo[4,3-c]pyridin-1-yl]propyl)piperidin-4-yl]-2H-1,4-benzoxazin-3(4H)-one; Homo sapiens [Grice 2006]
- 4-[2-(1-methylpiperidin-4-yl)ethoxy]-6-[(spiro[2.5]oct-6-ylmethyl)amino]pyrimidine-2-carbonitrile; Homo sapiens [Irie 2008b]
- 4-[2-chloro-5-(trifluoromethyl)phenyl]-6-propylpyrimidine-2-carbonitrile; Homo sapiens [Cai 2010b]
- 4-[3,5-bis(trifluoromethyl)phenyl]-6-propylpyrimidine-2-carbonitrile; Homo sapiens [Cai 2010b]
- 4-[3-(2-methylpropyl)phenyl]-6-propylpyrimidine-2-carbonitrile; Homo sapiens [Cai 2010b]
- 4-[3-(methylsulfonyl)phenyl]-6-propylpyrimidine-2-carbonitrile; Homo sapiens [Cai 2010b]
- 4-[3-(propan-2-yl)phenyl]-6-propylpyrimidine-2-carbonitrile; Homo sapiens [Cai 2010b]
- 4-[4-(3-hydroxypropoxy)-3-(trifluoromethyl)phenyl]pyrimidine-2-carbonitrile; Homo sapiens [Cai 2010c]
- 4-[4-(propan-2-yloxy)-3-(trifluoromethyl)phenyl]-6-propylpyrimidine-2-carbonitrile; Homo sapiens [Cai 2010b]
- 4-[4-[3-(4-methylpiperazin-1-yl)propoxy]-3-(trifluoromethyl)phenyl]pyrimidine-2-carbonitrile; Homo sapiens [Cai 2010c]
- 4-[4-chloro-3-(trifluoromethyl)phenyl]-6-propylpyrimidine-2-carbonitrile; Homo sapiens [Cai 2010b]
- 4-[4-ethoxy-3-(trifluoromethyl)phenyl]-6-propylpyrimidine-2-carbonitrile; Homo sapiens [Cai 2010b, Cai 2010c]
- 4-[4-fluoro-3-(trifluoromethyl)phenyl]-6-propylpyrimidine-2-carbonitrile; Homo sapiens [Cai 2010b]
- 4-[4-methoxy-3-(trifluoromethyl)phenyl]-6-propylpyrimidine-2-carbonitrile; Homo sapiens [Cai 2010b]
- 4-[4-methyl-3-(trifluoromethyl)phenyl]-6-propylpyrimidine-2-carbonitrile; Homo sapiens [Cai 2010b]
- 4-[[2-cyano-7-(2-cyclohexylethyl)-7H-pyrrolo[2,3-d]pyrimidine-6-yl]methoxy]benzamide (pyrrolopyrimidine inhibitor by modification of the P3 moieties); Homo sapiens [Irie 2008a]
- 4-[[2-cyano-7-(2-cyclohexylethyl)-7H-pyrrolo[2,3-d]pyrimidine-6-yl]methoxy]benzoic acid (pyrrolopyrimidine inhibitor by modification of the P3 moieties); Homo sapiens [Irie 2008a]
- 4-chloro-N-[2-[(4-methoxyphenyl)amino]ethyl]-Na-[(3-methylphenyl)carbonyl]-L-phenylalaninamide (IC50: 16 nM); Homo sapiens [Liu 2005]
- 4-fluoro-N-[2-([5-[1-[2-hydroxy-3-[4-(2-oxopyrrolidin-1-yl)piperidin-1-yl]propyl]-5-(methylsulfonyl)-4,5,6,7-tetrahydro-1H-pyrazolo[4,3-c]pyridin-3-yl]-2-(trifluoromethyl)phenyl]sulfanyl)ethyl]benzamide; Homo sapiens [Lee-Dutra 2010]
- 4-hydroxy-N-[2-([5-[1-[2-hydroxy-3-[4-(2-oxopyrrolidin-1-yl)piperidin-1-yl]propyl]-5-(methylsulfonyl)-4,5,6,7-tetrahydro-1H-pyrazolo[4,3-c]pyridin-3-yl]-2-(trifluoromethyl)phenyl]sulfanyl)ethyl]benzamide; Homo sapiens [Lee-Dutra 2010]
- 4-methyl-N-[(1S)-1-methyl-2-[[4-(trifluoromethoxy)phenyl]amino]ethyl]-N2-(morpholin-4-ylcarbonyl)-L-leucinamide; Rattus norvegicus [Tully 2006c]
- 4-methyl-N2-(morpholin-4-ylcarbonyl)-N-(2-[[4-(trifluoromethoxy)phenyl]amino]ethyl)-L-leucinamide; Rattus norvegicus [Tully 2006c]
- 4-morpholinecarbonyl-Phe-(S-benzyl)Cys-PSI(CHO); Homo sapiens [Pauly 2003]
- 4-morpholinecarboxamide, N-[(1R)-2-[[(1S)-1-(2-benzoxazolylcarbonyl) propyl] amino]-1-[[(cyclopropylmethyl)-sulfonyl]methyl]-2-oxoethyl] (previously reported as 05141, ihbitor-dosed mice are protected against ozone-induced airway hyperresponsiveness); Mus musculus [Williams 2009]
- 4-phenyl-6-propylpyrimidine-2-carbonitrile; Homo sapiens [Cai 2010b]
- 4-propyl-6-(3-propylphenyl)pyrimidine-2-carbonitrile; Homo sapiens [Cai 2010b]
- 4-propyl-6-[2-(trifluoromethyl)phenyl]pyrimidine-2-carbonitrile; Homo sapiens [Cai 2010b]
- 4-propyl-6-[3-(trifluoromethoxy)phenyl]pyrimidine-2-carbonitrile; Homo sapiens [Cai 2010b]
- 4-propyl-6-[3-(trifluoromethyl)phenyl]pyrimidine-2-carbonitrile; Homo sapiens [Cai 2010b]
- 4-propyl-6-[4-(trifluoromethoxy)-3-(trifluoromethyl)phenyl]pyrimidine-2-carbonitrile; Homo sapiens [Cai 2010b]
- 4-propyl-6-[4-(trifluoromethyl)phenyl]pyrimidine-2-carbonitrile; Homo sapiens [Cai 2010b]
- 5-(methylsulfonyl)-1-[3-(morpholin-4-yl)propyl]-3-[3-[(2-phenoxyethyl)sulfanyl]-4-(trifluoromethyl)phenyl]-4,5,6,7-tetrahydro-1H-pyrazolo[4,3-c]pyridine; Homo sapiens [Lee-Dutra 2010]
- 5-(methylsulfonyl)-1-[3-(morpholin-4-yl)propyl]-3-[3-[[2-(piperidin-1-yl)ethyl]sulfanyl]-4-(trifluoromethyl)phenyl]-4,5,6,7-tetrahydro-1H-pyrazolo[4,3-c]pyridine; Homo sapiens [Lee-Dutra 2010]
- 5-(methylsulfonyl)-1-[3-[4-(1H-pyrrolo[3,2-c]pyridin-3-yl)piperidin-1-yl]propyl]-3-[4-(trifluoromethyl)phenyl]-4,5,6,7-tetrahydro-1H-pyrazolo[4,3-c]pyridine; Homo sapiens [Wiener 2010c]
- 5-(methylsulfonyl)-3-[3-[[2-(piperidin-1-yl)ethyl]sulfanyl]-4-(trifluoromethyl)phenyl]-1-[3-(piperidin-1-yl)propyl]-4,5,6,7-tetrahydro-1H-pyrazolo[4,3-c]pyridine; Homo sapiens [Lee-Dutra 2010]
- 5-(methylsulfonyl)-3-[3-[[2-(piperidin-1-yl)ethyl]sulfanyl]-4-(trifluoromethyl)phenyl]-1-[3-(pyrrolidin-1-yl)propyl]-4,5,6,7-tetrahydro-1H-pyrazolo[4,3-c]pyridine; Homo sapiens [Lee-Dutra 2010]
- 5-(methylsulfonyl)-3-[3-[[2-(piperidin-1-yl)ethyl]sulfanyl]-4-(trifluoromethyl)phenyl]-1-[3-[4-(pyrrolidin-1-yl)piperidin-1-yl]propyl]-4,5,6,7-tetrahydro-1H-pyrazolo[4,3-c]pyridine; Homo sapiens [Lee-Dutra 2010]
- 5-bromo-4-[2-(1-methylpiperidin-4-yl)ethoxy]-6-[(spiro[2.5]oct-6-ylmethyl)amino]pyrimidine-2-carbonitrile; Homo sapiens [Irie 2008b]
- 5-chloro-3-(1-[3-[3-(3,4-dichlorophenyl)-5-(methylsulfonyl)-4,5,6,7-tetrahydro-1H-pyrazolo[4,3-c]pyridin-1-yl]propyl]piperidin-4-yl)-1-methyl-1,3-dihydro-2H-benzimidazol-2-one (IC50: 150 nM); Homo sapiens [Gustin 2005]
- 5-chloro-3-[1-(2-hydroxy-3-[5-(methylsulfonyl)-3-[4-(trifluoromethyl)phenyl]-4,5,6,7-tetrahydro-1H-pyrazolo[4,3-c]pyridin-1-yl]propyl)piperidin-4-yl]-1-methyl-1,3-dihydro-2H-benzimidazol-2-one (IC50: 80 nM); Homo sapiens [Gustin 2005]
- 6-(4-chlorobenzyl)-7-(2,2-dimethylpropyl)-7H-pyrrolo[2,3-d]pyrimidine-2-carbonitrile (pyrrolopyrimidine inhibitor by modification of the P2 moieties); Homo sapiens [Irie 2008a]
- 6-(4-chlorobenzyl)-7-(2-cycloheptylethyl)-7H-pyrrolo[2,3-d]pyrimidine-2-carbonitrile (pyrrolopyrimidine inhibitor by modification of the P2 moieties); Homo sapiens [Irie 2008a]
- 6-(4-chlorobenzyl)-7-(2-cyclohexylethyl)-7H-pyrrolo[2,3-d]pyrimidine-2-carbonitrile; Homo sapiens [Wiener 2010c]
- 6-(4-chlorobenzyl)-7-(2-cyclohexylethyl)-7H-pyrrolo[2,3-d]pyrimidine-2-carbonitrile (pyrrolopyrimidine inhibitor by modification of the P2 moieties); Homo sapiens [Irie 2008a]
- 6-(4-chlorobenzyl)-7-(2-cyclooctylethyl)-7H-pyrrolo[2,3-d]pyrimidine-2-carbonitrile (pyrrolopyrimidine inhibitor by modification of the P2 moieties); Homo sapiens [Irie 2008a]
- 6-(4-chlorobenzyl)-7-(2-cyclopentylethyl)-7H-pyrrolo[2,3-d]pyrimidine-2-carbonitrile (pyrrolopyrimidine inhibitor by modification of the P2 moieties); Homo sapiens [Irie 2008a]
- 6-(4-chlorobenzyl)-7-(2-phenylethyl)-7H-pyrrolo[2,3-d]pyrimidine-2-carbonitrile; Homo sapiens [Wiener 2010c]
- 6-(4-chlorobenzyl)-7-(2-phenylethyl)-7H-pyrrolo[2,3-d]pyrimidine-2-carbonitrile (pyrrolopyrimidine inhibitor by modification of the P2 moieties); Homo sapiens [Irie 2008a]
- 6-(4-chlorobenzyl)-7-(2-piperidine-1-ylethyl)-7H-pyrrolo[2,3-d]pyrimidine-2-carbonitrile (pyrrolopyrimidine inhibitor by modification of the P2 moieties); Homo sapiens [Irie 2008a]
- 6-(4-chlorobenzyl)-7-(3,3-dimethylbutyl)-7H-pyrrolo[2,3-d]pyrimidine-2-carbonitrile (pyrrolopyrimidine inhibitor by modification of the P2 moieties); Homo sapiens [Irie 2008a]
- 6-(4-chlorobenzyl)-7-(3-cyclohexylpropyl)-7H-pyrrolo[2,3-d]pyrimidine-2-carbonitrile; Homo sapiens [Wiener 2010c]
- 6-(4-chlorobenzyl)-7-(3-cyclohexylpropyl)-7H-pyrrolo[2,3-d]pyrimidine-2-carbonitrile (pyrrolopyrimidine inhibitor by modification of the P2 moieties); Homo sapiens [Irie 2008a]
- 6-(4-chlorobenzyl)-7-(4,4-dimethylpentyl)-7H-pyrrolo[2,3-d]pyrimidine-2-carbonitrile (pyrrolopyrimidine inhibitor by modification of the P2 moieties); Homo sapiens [Irie 2008a]
- 6-(4-chlorobenzyl)-7-(cyclohexylmethyl)-7H-pyrrolo[2,3-d]pyrimidine-2-carbonitrile; Homo sapiens [Wiener 2010c]
- 6-(4-chlorobenzyl)-7-(cyclohexylmethyl)-7H-pyrrolo[2,3-d]pyrimidine-2-carbonitrile (pyrrolopyrimidine inhibitor by modification of the P2 moieties); Homo sapiens [Irie 2008a]
- 6-(4-chlorobenzyl)-7-[2-(3-chlorophenyl)ethyl]-7H-pyrrolo[2,3-d]pyrimidine-2-carbonitrile (pyrrolopyrimidine inhibitor by modification of the P2 moieties); Homo sapiens [Irie 2008a]
- 6-(4-chlorobenzyl)-7-[2-(4-chlorophenyl)ethyl]-7H-pyrrolo[2,3-d]pyrimidine-2-carbonitrile (pyrrolopyrimidine inhibitor by modification of the P2 moieties); Homo sapiens [Irie 2008a]
- 6-[3-(trifluoromethyl)phenyl]-1H-imidazo[4,5-c]pyridine-4-carbonitrile; Homo sapiens [Cai 2010a]
- 6-[3-(trifluoromethyl)phenyl]pyridine-2-carbonitrile; Homo sapiens [Cai 2010c]
- 6-[4-(2-hydroxyethoxy)-3-(trifluoromethyl)phenyl]-1-methyl-1H-imidazo[4,5-c]pyridine-4-carbonitrile; Homo sapiens [Cai 2010a]
- 6-[4-(2-hydroxyethoxy)-3-(trifluoromethyl)phenyl]-1H-imidazo[4,5-c]pyridine-4-carbonitrile; Homo sapiens [Cai 2010a]
- 6-[4-(3-hydroxypropoxy)-3-(trifluoromethyl)phenyl]-1-methyl-1H-imidazo[4,5-c]pyridine-4-carbonitrile; Homo sapiens [Cai 2010a]
- 6-[4-(3-hydroxypropoxy)-3-(trifluoromethyl)phenyl]-1H-imidazo[4,5-c]pyridine-4-carbonitrile; Homo sapiens [Cai 2010a]
- 6-[4-(3-hydroxypropoxy)-3-(trifluoromethyl)phenyl]pyridine-2-carbonitrile; Homo sapiens [Cai 2010c]
- 6-[4-(3-oxopropyl)-3-(trifluoromethyl)phenyl]-1H-imidazo[4,5-c]pyridine-4-carbonitrile; Homo sapiens [Cai 2010a]
- 6-[4-(ethylamino)-3-(trifluoromethyl)phenyl]-1H-imidazo[4,5-c]pyridine-4-carbonitrile; Homo sapiens [Cai 2010a]
- 6-[4-[2-(2-oxopyrrolidin-1-yl)ethoxy]-3-(trifluoromethyl)phenyl]pyridine-2-carbonitrile; Homo sapiens [Cai 2010c]
- 6-[4-[2-(dimethylamino)ethoxy]-3-(trifluoromethyl)phenyl]-1-methyl-1H-imidazo[4,5-c]pyridine-4-carbonitrile; Homo sapiens [Cai 2010a]
- 6-[4-[3-(2-ethyl-1H-imidazol-1-yl)propoxy]-3-(trifluoromethyl)phenyl]pyridine-2-carbonitrile; Homo sapiens [Cai 2010c]
- 6-[4-[3-(4-ethylpiperazin-1-yl)propoxy]-3-(trifluoromethyl)phenyl]-1-methyl-1H-imidazo[4,5-c]pyridine-4-carbonitrile; Homo sapiens [Cai 2010a]
- 6-[4-[3-(4-methylpiperazin-1-yl)propoxy]-3-(trifluoromethyl)phenyl]pyridine-2-carbonitrile; Homo sapiens [Cai 2010c]
- 6-[4-[3-(dimethylamino)propoxy]-3-(trifluoromethyl)phenyl]-1-methyl-1H-imidazo[4,5-c]pyridine-4-carbonitrile; Homo sapiens [Cai 2010a]
- 6-[4-ethoxy-3-(trifluoromethyl)phenyl]-1-[2-(morpholin-4-yl)ethyl]-1H-imidazo[4,5-c]pyridine-4-carbonitrile; Homo sapiens [Cai 2010a]
- 6-[4-ethoxy-3-(trifluoromethyl)phenyl]-1-[3-(morpholin-4-yl)propyl]-1H-imidazo[4,5-c]pyridine-4-carbonitrile; Homo sapiens [Cai 2010a]
- 6-[4-ethoxy-3-(trifluoromethyl)phenyl]-1-methyl-1H-imidazo[4,5-c]pyridine-4-carbonitrile; Homo sapiens [Cai 2010a]
- 6-[4-ethoxy-3-(trifluoromethyl)phenyl]-1H-imidazo[4,5-c]pyridine-4-carbonitrile; Homo sapiens [Cai 2010a]
- 6-[4-ethoxy-3-(trifluoromethyl)phenyl]pyridine-2-carbonitrile; Homo sapiens [Cai 2010c]
- 6-[4-methoxy-3-(trifluoromethyl)phenyl]-1H-imidazo[4,5-c]pyridine-4-carbonitrile; Homo sapiens [Cai 2010a]
- 6-[4-phenoxy-3-(trifluoromethyl)phenyl]-1H-imidazo[4,5-c]pyridine-4-carbonitrile; Homo sapiens [Cai 2010a]
- 6-[[4-(1-acetyl-1,2,3,6-tetrahydropyridine-4-yl)phenoxy]methyl]-7-(2-cyclohexylethyl)-7H-pyrrolo[2,3-d]pyrimidine-2-carbonitrile (pyrrolopyrimidine inhibitor by modification of the P3 moieties); Homo sapiens [Irie 2008a]
- 6-[[4-(1-acetylpiperidin-4-yl)phenoxy]methyl]-7-(2-cyclohexylethyl)-7H-pyrrolo[2,3-d]pyrimidine-2-carbonitrile; Homo sapiens [Wiener 2010c]
- 6-[[4-(1-acetylpiperidine-4-yl)phenoxy]methyl]-7-(2-cyclohexylethyl)-7H-pyrrolo[2,3-d]pyrimidine-2-carbonitrile (pyrrolopyrimidine inhibitor by modification of the P3 moieties); Homo sapiens [Irie 2008a]
- 6-[[4-(4-acetyl-1,4-diazepan-1-yl)phenoxy]methyl]-7-(2-cyclohexylethyl)-7H-pyrrolo[2,3-d]pyrimidine-2-carbonitrile; Homo sapiens [Irie 2008d]
- 6-[[4-(4-acetylpiperazin-1-yl)-2-fluorophenoxy]methyl]-7-(2-cyclohexylethyl)-7H-pyrrolo[2,3-d]pyrimidine-2-carbonitrile; Homo sapiens, Mus musculus, Rattus norvegicus [Irie 2008d]
- 6-[[4-(4-acetylpiperazin-1-yl)-3-fluorophenoxy]methyl]-7-(2-cyclohexylethyl)-7H-pyrrolo[2,3-d]pyrimidine-2-carbonitrile; Homo sapiens [Irie 2008d]
- 6-[[4-(4-acetylpiperazin-1-yl)phenoxy]methyl]-7-(2-cycloheptylethyl)-7H-pyrrolo[2,3-d]pyrimidine-2-carbonitrile; Homo sapiens [Irie 2008d, Wiener 2010c]
- 6-[[4-(4-acetylpiperazin-1-yl)phenoxy]methyl]-7-(2-cyclohexylethyl)-7H-pyrrolo[2,3-d]pyrimidine-2-carbonitrile; Homo sapiens, Mus musculus, Rattus norvegicus [Irie 2008d, Wiener 2010c]
- 6-[[4-(4-acetylpiperazin-1-yl)phenoxy]methyl]-7-(2-cyclopentylethyl)-7H-pyrrolo[2,3-d]pyrimidine-2-carbonitrile; Homo sapiens [Irie 2008d, Wiener 2010c]
- 6-[[4-(4-acetylpiperazin-1-yl)phenoxy]methyl]-7-[2-(4,4-difluorocyclohexyl)ethyl]-7H-pyrrolo[2,3-d]pyrimidine-2-carbonitrile; Homo sapiens, Mus musculus, Rattus norvegicus [Irie 2008d, Wiener 2010c]
- 6-[[4-(4-acetylpiperazin-1-yl)phenoxy]methyl]-7-[2-(4-chlorophenyl)ethyl]-7H-pyrrolo[2,3-d]pyrimidine-2-carbonitrile; Homo sapiens [Irie 2008d, Wiener 2010c]
- 6-[[4-(4-acetylpiperazine-1-yl)phenoxy]methyl]-7-(2-cyclohexylethyl)-7H-pyrrolo[2,3-d]pyrimidine-2-carbonitrile (pyrrolopyrimidine inhibitor by modification of the P3 moieties); Homo sapiens [Irie 2008a]
- 6-chloro-1-(1-[3-[3-(4-chloro-3-methylphenyl)-5-(methylsulfonyl)-4,5,6,7-tetrahydro-1H-pyrazolo[4,3-c]pyridin-1-yl]-2-hydroxypropyl]piperidin-4-yl)-1,3-dihydro-2H-benzimidazol-2-one (IC50: 50 nM); Homo sapiens [Gustin 2005]
- 6-chloro-1-[1-(2-hydroxy-3-[5-(methylsulfonyl)-3-[4-(trifluoromethyl)phenyl]-4,5,6,7-tetrahydro-1H-pyrazolo[4,3-c]pyridin-1-yl]propyl)piperidin-4-yl]-1,3-dihydro-2H-benzimidazol-2-one (IC50: 60 nM); Homo sapiens [Gustin 2005]
- 6-chloro-1-[1-(3-[5-(methylsulfonyl)-3-[4-(trifluoromethyl)phenyl]-4,5,6,7-tetrahydro-1H-pyrazolo[4,3-c]pyridin-1-yl]propyl)piperidin-4-yl]-1,3-dihydro-2H-benzimidazol-2-one (IC50: 30 nM); Homo sapiens [Gustin 2005]
- 7-(2-cyclohexylethyl)-6-(4-methoxybenzyl)-7H-pyrrolo[2,3-d]pyrimidine-2-carbonitrile (pyrrolopyrimidine inhibitor by modification of the P3 moieties); Homo sapiens [Irie 2008a]
- 7-(2-cyclohexylethyl)-6-(cyclohexylmethyl)-7H-pyrrolo[2,3-d]pyrimidine-2-carbonitrile; Homo sapiens [Wiener 2010c]
- 7-(2-cyclohexylethyl)-6-(cyclohexylmethyl)-7H-pyrrolo[2,3-d]pyrimidine-2-carbonitrile (pyrrolopyrimidine inhibitor by modification of the P3 moieties); Homo sapiens [Irie 2008a]
- 7-(2-cyclohexylethyl)-6-(naphthalen-1-ylmethyl)-7H-pyrrolo[2,3-d]pyrimidine-2-carbonitrile (pyrrolopyrimidine inhibitor by modification of the P3 moieties); Homo sapiens [Irie 2008a]
- 7-(2-cyclohexylethyl)-6-(phenoxymethyl)-7H-pyrrolo[2,3-d]pyrimidine-2-carbonitrile; Homo sapiens [Wiener 2010c]
- 7-(2-cyclohexylethyl)-6-(phenoxymethyl)-7H-pyrrolo[2,3-d]pyrimidine-2-carbonitrile (pyrrolopyrimidine inhibitor by modification of the P3 moieties); Homo sapiens [Irie 2008a]
- 7-(2-cyclohexylethyl)-6-[(phenylamino)methyl]-7H-pyrrolo[2,3-d]pyrimidine-2-carbonitrile; Homo sapiens [Wiener 2010c]
- 7-(2-cyclohexylethyl)-6-[(phenylamino)methyl]-7H-pyrrolo[2,3-d]pyrimidine-2-carbonitrile (pyrrolopyrimidine inhibitor by modification of the P3 moieties); Homo sapiens [Irie 2008a]
- 7-(2-cyclohexylethyl)-6-[(pyridine-2-yloxy)methyl]-7H-pyrrolo[2,3-d]pyrimidine-2-carbonitrile (pyrrolopyrimidine inhibitor by modification of the P3 moieties); Homo sapiens [Irie 2008a]
- 7-(2-cyclohexylethyl)-6-[(pyridine-2-ylsulfanyl)methyl]-7H-pyrrolo[2,3-d]pyrimidine-2-carbonitrile (pyrrolopyrimidine inhibitor by modification of the P3 moieties); Homo sapiens [Irie 2008a]
- 7-(2-cyclohexylethyl)-6-[[methyl(phenyl)amino]methyl]-7H-pyrrolo[2,3-d]pyrimidine-2-carbonitrile (pyrrolopyrimidine inhibitor by modification of the P3 moieties); Homo sapiens [Irie 2008a]
- 7-tert-butyl-6-(4-chlorobenzyl)-7H-pyrrolo[2,3-d]pyrimidine-2-carbonitrile; Homo sapiens [Wiener 2010c]
- 9-[3-(dimethylamino)propyl]-2-[4-ethoxy-3-(trifluoromethyl)phenyl]-9H-purine-6-carbonitrile; Homo sapiens [Cai 2010b]
- [(1S)-1-[[(1R)-2-[(1-cyanocyclopropyl)amino]-1-[[(cyclopropylmethoxy)sulfinyl]methyl]-2-oxoethyl]amino]-2,2,2-trifluoroethyl]benzene; Homo sapiens [Gauthier 2007]
- [(2',3',4'-trifluorobiphenyl-2-yl)oxy]acetaldehyde; Homo sapiens [Wiener 2010c]
- [1-(2-hydroxy-3-[5-(methylsulfonyl)-3-[3-[[2-(piperidin-1-yl)ethyl]sulfanyl]-4-(trifluoromethyl)phenyl]-4,5,6,7-tetrahydro-1H-pyrazolo[4,3-c]pyridin-1-yl]propyl)piperidin-4-yl](pyrrolidin-1-yl)methanone; Homo sapiens [Wiener 2010a]
- [1S-(1S-cyano-3-phenylpropylcarbamoyl)-3-methylbutyl]-amide (IC50: 42 nM); Homo sapiens [Ward 2002]
- [1S-(2-cyano-1S-phenethyl-ethylcarbamoyl)-3-methylbutyl]amide (IC50 above 0.02 mM); Homo sapiens [Ward 2002]
- [2-[[(4-chlorophenyl)sulfanyl]methyl]-4-hydroxy-6,7-dimethoxyquinazolin-3(4H)-yl]acetonitrile; Homo sapiens [Markt 2008]
- [3-[3-[[2-(4-fluoropiperidin-1-yl)ethyl]sulfanyl]-4-(trifluoromethyl)phenyl]-1-[(2S)-2-hydroxy-3-(piperidin-1-yl)propyl]-1,4,6,7-tetrahydro-5H-pyrazolo[4,3-c]pyridin-5-yl](1H-1,2,4-triazol-3-yl)methanone; Homo sapiens [Wiener 2010a]
- [3-[3-[[2-(4-fluoropiperidin-1-yl)ethyl]sulfanyl]-4-(trifluoromethyl)phenyl]-1-[(2S)-2-hydroxy-3-(piperidin-1-yl)propyl]-1,4,6,7-tetrahydro-5H-pyrazolo[4,3-c]pyridin-5-yl](pyrrolidin-1-yl)methanone; Homo sapiens [Wiener 2010a]
- [3-[3-[[2-(4-fluoropiperidin-1-yl)ethyl]sulfanyl]-4-(trifluoromethyl)phenyl]-1-[(2S)-2-hydroxy-3-(piperidin-1-yl)propyl]-1,4,6,7-tetrahydro-5H-pyrazolo[4,3-c]pyridin-5-yl](thiophen-2-yl)methanone; Homo sapiens [Wiener 2010a]
- [[2',3'-difluoro-4'-(2-methylpropyl)biphenyl-2-yl]oxy]acetaldehyde; Homo sapiens [Wiener 2010c]
- APC-2848 (irreversible vinyl-sulfone inhibitor); Homo sapiens [Liu 2004]
- benzoyl-Phe-Phe-CHN2 (0.006 mM, 39% inhibition); Oryctolagus cuniculus [Cookson 1985]
- benzyl [(2S)-1-(2-cyanotetrahydropyridazin-1(2H)-yl)-3-methyl-1-oxopentan-2-yl]carbamate; Homo sapiens [Wiener 2010c]
- benzyloxycarbonyl Phe-Ala-CH2F (very potent time-dependent inhibitor, inhibits proteinase 30times more efficiently than it does cathepsin L and about 300times better than it does cathepsin B); Bos taurus [Brömme 1989]

References:
[Pauly 2003] Pauly, T.A.; Sulea, T.; Ammirati, M.; Sivaraman, J.; Danley, D.E.; Griffor, M.C.; Kamath, A.V.; Wang, I.K.; Laird, E.R.; Seddon, A.P.; Menard, R.; Cygler, M.; Rath, V.L. Specificity determinants of human cathepsin s revealed by crystal structures of complexes (2003), Biochemistry, 42, 3203-3213.
[Robichaud 2003] Robichaud, J.; Oballa, R.; Prasit, P.; Falgueyret, J.P.; Percival, M.D.; Wesolowski, G.; Rodan, S.B.; Kimmel, D.; Johnson, C.; Bryant, C.; Venkatraman, S.; Setti, E.; Mendonca, R.; Palmer, J.T. A novel class of nonpeptidic biaryl inhibitors of human cathepsin K (2003), J. Med. Chem., 46, 3709-3727.
[Ward 2002] Ward, Y.D.; Thomson, D.S.; Frye, L.L.; Cywin, C.L.; Morwick, T.; Emmanuel, M.J.; Zindell, R.; McNeil, D.; Bekkali, Y.; Girardot, M.; Hrapchak, M.; DeTuri, M.; Crane, K.; White, D.; Pav, S.; Wang, Y.; Hao, M.H.; Grygon, C.A.; Labadia, M.E.; Freeman, D.M.; Davidson, W.; Hopkins, J.L.; Brown, M.L.; Spero, D.M.; Giradot, M. Design and synthesis of dipeptide nitriles as reversible and potent Cathepsin S inhibitors (2002), J. Med. Chem., 45, 5471-5482.
[Cookson 1985] Cookson, E.J.; Beynon, R.J. Pyridoxal phosphate as a specific label for fragments of glycogen phosphorylase (1985), Biochem. Soc. Trans., 13, 1168-1170.
[Brömme 1989] Brömme, D.; Steinert, A.; Friebe, S.; Fittkau, S.; Wiederanders, B.; Kirschke, H. The specificity of bovine spleen cathepsin S. A comparison with rat liver cathepsins L and B (1989), Biochem. J., 264, 475-481.
[Gustin 2005] Gustin, D.J.; Sehon, C.A.; Wei, J.; Cai, H.; Meduna, S.P.; Khatuya, H.; Sun, S.; Gu, Y.; Jiang, W.; Thurmond, R.L.; Karlsson, L.; Edwards, J.P. Discovery and SAR studies of a novel series of noncovalent cathepsin S inhibitors (2005), Bioorg. Med. Chem. Lett., 15, 1687-1691.
[Liu 2005] Liu, H.; Tully, D.C.; Epple, R.; Bursulaya, B.; Li, J.; Harris, J.L.; Williams, J.A.; Russo, R.; Tumanut, C.; Roberts, M.J.; Alper, P.B.; He, Y.; Karanewsky, D.S. Design and synthesis of arylaminoethyl amides as noncovalent inhibitors of cathepsin S. Part 1 (2005), Bioorg. Med. Chem. Lett., 15, 4979-4984.
[Tully 2006a] Tully, D.C.; Liu, H.; Alper, P.B.; Chatterjee, A.K.; Epple, R.; Roberts, M.J.; Williams, J.A.; Nguyen, K.T.; Woodmansee, D.H.; Tumanut, C.; Li, J.; Spraggon, G.; Chang, J.; Tuntland, T.; Harris, J.L.; Karanewsky, D.S. Synthesis and evaluation of arylaminoethyl amides as noncovalent inhibitors of cathepsin S. Part 3: heterocyclic P3 (2006), Bioorg. Med. Chem. Lett., 16, 1975-1980.
[Liu 2004] Liu, W.; Spero, D.M. Cysteine protease cathepsin S as a key step in antigen presentation (2004), Drug News Perspect., 17, 357-363.
[Grice 2006] Grice, C.A.; Tays, K.; Khatuya, H.; Gustin, D.J.; Butler, C.R.; Wei, J.; Sehon, C.A.; Sun, S.; Gu, Y.; Jiang, W.; Thurmond, R.L.; Karlsson, L.; Edwards, J.P. The SAR of 4-substituted (6,6-bicyclic) piperidine cathepsin S inhibitors (2006), Bioorg. Med. Chem. Lett., 16, 2209-2212.
[Tully 2006c] Tully, D.C.; Liu, H.; Chatterjee, A.K.; Alper, P.B.; Epple, R.; Williams, J.A.; Roberts, M.J.; Woodmansee, D.H.; Masick, B.T.; Tumanut, C.; Li, J.; Spraggon, G.; Hornsby, M.; Chang, J.; Tuntland, T.; Hollenbeck, T.; Gordon, P.; Harris, J.L.; Karanewsky, D.S. Synthesis and SAR of arylaminoethyl amides as noncovalent inhibitors of cathepsin S: P3 cyclic ethers (2006), Bioorg. Med. Chem. Lett., 16, 5112-5117.
[Gauthier 2007] Gauthier, J.Y.; Black, W.C.; Courchesne, I.; Cromlish, W.; Desmarais, S.; Houle, R.; Lamontagne, S.; Li, C.S.; Masse, F.; McKay, D.J.; Ouellet, M.; Robichaud, J.; Truchon, J.F.; Truong, V.L.; Wang, Q.; Percival, M.D. The identification of potent, selective, and bioavailable cathepsin S inhibitors (2007), Bioorg. Med. Chem. Lett., 17, 4929-4933.
[Irie 2008a] Irie, O.; Ehara, T.; Iwasaki, A.; Yokokawa, F.; Sakaki, J.; Hirao, H.; Kanazawa, T.; Teno, N.; Horiuchi, M.; Umemura, I.; Gunji, H.; Masuya, K.; Hitomi, Y.; Iwasaki, G.; Nonomura, K.; Tanabe, K.; Fukaya, H.; Kosaka, T.; Snell, C.R.; Hallett, A. Discovery of selective and nonpeptidic cathepsin S inhibitors (2008), Bioorg. Med. Chem. Lett., 18, 3959-3962.
[Irie 2008b] Irie, O.; Yokokawa, F.; Ehara, T.; Iwasaki, A.; Iwaki, Y.; Hitomi, Y.; Konishi, K.; Kishida, M.; Toyao, A.; Masuya, K.; Gunji, H.; Sakaki, J.; Iwasaki, G.; Hirao, H.; Kanazawa, T.; Tanabe, K.; Kosaka, T.; Hart, T.W.; Hallett, A. 4-Amino-2-cyanopyrimidines: novel scaffold for nonpeptidic cathepsin S inhibitors (2008), Bioorg. Med. Chem. Lett., 18, 4642-4646.
[Irie 2008c] Irie, O.; Kosaka, T.; Kishida, M.; Sakaki, J.; Masuya, K.; Konishi, K.; Yokokawa, F.; Ehara, T.; Iwasaki, A.; Iwaki, Y.; Hitomi, Y.; Toyao, A.; Gunji, H.; Teno, N.; Iwasaki, G.; Hirao, H.; Kanazawa, T.; Tanabe, K.; Hiestand, P.C.; Malcangio, M.; Fox, A.J.; Bevan, S.J.; Yaqoob, M.; Culshaw, A.J.; Hart, T.W.; Hallet, A. Overcoming hERG issues for brain-penetrating cathepsin S inhibitors: 2-cyanopyrimidines. Part 2 (2008), Bioorg. Med. Chem. Lett., 18, 5280-5284.
[Ayesa 2009] Ayesa, S.; Lindquist, C.; Agback, T.; Benkestock, K.; Classon, B.; Henderson, I.; Hewitt, E.; Jansson, K.; Kallin, A.; Sheppard, D.; Samuelsson, B. Solid-phase parallel synthesis and SAR of 4-amidofuran-3-one inhibitors of cathepsin S: effect of sulfonamides P3 substituents on potency and selectivity (2009), Bioorg. Med. Chem., 17, 1307-1324.
[Markt 2008] Markt, P.; McGoohan, C.; Walker, B.; Kirchmair, J.; Feldmann, C.; De Martino, G.; Spitzer, G.; Distinto, S.; Schuster, D.; Wolber, G.; Laggner, C.; Langer, T. Discovery of novel cathepsin S inhibitors by pharmacophore-based virtual high-throughput screening (2008), J. Chem. Inf. Model., 48, 1693-1705.
[Irie 2008d] Irie, O.; Kosaka, T.; Ehara, T.; Yokokawa, F.; Kanazawa, T.; Hirao, H.; Iwasaki, A.; Sakaki, J.; Teno, N.; Hitomi, Y.; Iwasaki, G.; Fukaya, H.; Nonomura, K.; Tanabe, K.; Koizumi, S.; Uchiyama, N.; Bevan, S.J.; Malcangio, M.; Gentry, C.; Fox, A.J.; Yaqoob, M.; Culshaw, A.J.; Allan Hallett, A.J. Discovery of orally bioavailable cathepsin S inhibitors for the reversal of neuropathic pain (2008), J. Med. Chem., 51, 5502-5505.
[Williams 2009] Williams, A.S.; Eynott, P.R.; Leung, S.Y.; Nath, P.; Jupp, R.; De Sanctis, G.T.; Resnick, R.; Adcock, I.M.; Chung, K.F. Role of cathepsin S in ozone-induced airway hyperresponsiveness and inflammation (2009), Pulm. Pharmacol. Ther., 22, 27-32.
[Ameriks 2009a] Ameriks, M.K.; Axe, F.U.; Bembenek, S.D.; Edwards, J.P.; Gu, Y.; Karlsson, L.; Randal, M.; Sun, S.; Thurmond, R.L.; Zhu, J. Pyrazole-based cathepsin S inhibitors with arylalkynes as P1 binding elements (2009), Bioorg. Med. Chem. Lett., 19, 6131-6134.
[Lee-Dutra 2010] Lee-Dutra, A.; Wiener, D.K.; Arienti, K.L.; Liu, J.; Mani, N.; Ameriks, M.K.; Axe, F.U.; Gebauer, D.; Desai, P.J.; Nguyen, S.; Randal, M.; Thurmond, R.L.; Sun, S.; Karlsson, L.; Edwards, J.P.; Jones, T.K.; Grice, C.A. Discovery and SAR of novel pyrazole-based thioethers as cathepsin S inhibitors: part 1 (2010), Bioorg. Med. Chem. Lett., 20, 2370-2374.
[Wiener 2010a] Wiener, J.J.; Wickboldt, A.T.; Wiener, D.K.; Lee-Dutra, A.; Edwards, J.P.; Karlsson, L.; Nguyen, S.; Sun, S.; Jones, T.K.; Grice, C.A. Discovery and SAR of novel pyrazole-based thioethers as cathepsin S inhibitors. Part 2: Modification of P3, P4, and P5 regions (2010), Bioorg. Med. Chem. Lett., 20, 2375-2378.
[Wiener 2010b] Wiener, D.K.; Lee-Dutra, A.; Bembenek, S.; Nguyen, S.; Thurmond, R.L.; Sun, S.; Karlsson, L.; Grice, C.A.; Jones, T.K.; Edwards, J.P. Thioether acetamides as P3 binding elements for tetrahydropyrido-pyrazole cathepsin S inhibitors (2010), Bioorg. Med. Chem. Lett., 20, 2379-2382.
[Wiener 2010c] Wiener, J.J.; Sun, S.; Thurmond, R.L. Recent advances in the design of cathepsin S inhibitors (2010), Curr. Top. Med. Chem., 10, 717-732.
[Cai 2010a] Cai, J.; Baugh, M.; Black, D.; Long, C.; Jonathan Bennett, D.; Dempster, M.; Fradera, X.; Gillespie, J.; Andrews, F.; Boucharens, S.; Bruin, J.; Cameron, K.S.; Cumming, I.; Hamilton, W.; Jones, P.S.; Kaptein, A.; Kinghorn, E.; Maidment, M.; Martin, I.; Mitchell, A.; Rankovic, Z.; Robinson, J.; Scullion, P.; Uitdehaag, J.C.; Vink, P.; Westwood, P.; van Zeeland, M.; van Berkom, L.; Bastiani, M.; Meulemans, T. 6-Phenyl-1H-imidazo[4,5-c]pyridine-4-carbonitrile as cathepsin S inhibitors (2010), Bioorg. Med. Chem. Lett., 20, 4350-4354.
[Cai 2010b] Cai, J.; Bennett, D.J.; Rankovic, Z.; Dempster, M.; Fradera, X.; Gillespie, J.; Cumming, I.; Finlay, W.; Baugh, M.; Boucharens, S.; Bruin, J.; Cameron, K.S.; Hamilton, W.; Kerr, J.; Kinghorn, E.; McGarry, G.; Robinson, J.; Scullion, P.; Uitdehaag, J.C.; van Zeeland, M.; Potin, D.; Saniere, L.; Fouquet, A.; Chevallier, F.; Deronzier, H.; Dorleans, C.; Nicolai, E. 2-Phenyl-9H-purine-6-carbonitrile derivatives as selective cathepsin S inhibitors (2010), Bioorg. Med. Chem. Lett., 20, 4447-4450.
[Cai 2010c] Cai, J.; Fradera, X.; van Zeeland, M.; Dempster, M.; Cameron, K.S.; Bennett, D.J.; Robinson, J.; Popplestone, L.; Baugh, M.; Westwood, P.; Bruin, J.; Hamilton, W.; Kinghorn, E.; Long, C.; Uitdehaag, J.C. 4-(3-Trifluoromethylphenyl)-pyrimidine-2-carbonitrile as cathepsin S inhibitors: N3, not N1 is critically important (2010), Bioorg. Med. Chem. Lett., 20, 4507-4510.